2,2',4,4'-tetrabromodiphenyl ether
Oryctolagus cuniculus, Comparative Toxicogenomics Database, MeSH C511295

Interactions in context:
- 2,2',4,4'-tetrabromodiphenyl ether affects the reaction [Ryanodine binds to and results in increased activity of RYR1 protein] (PMID 21106467)
- 2,2',4,4'-tetrabromodiphenyl ether analog promotes the reaction [Ryanodine binds to and results in increased activity of RYR1 protein] (PMID 21106467)
